Pathway figure: Fiblobrast growth factor structure and signaling network
Paper: Fibroblast growth factor receptor signaling as therapeutic targets in gastric cancer. Masakazu Yashiro, et al. World J Gastroenterol. 2016 Feb 28;22(8):2415-2423. PMC4768188, F1

Caption: The fiblobrast growth factor structure and signaling network. The Fibroblast growth factor (FGF)-FGFR complex consists of two receptor molecules, two FGFs, and a heparan sulfate proteoglycan (HSPG). The HSPG stabilizes and sequesters the FGFs. The FGFR comprises three extracellular Ig-like domains (D1-3), a transmembrane helix, and an intracellular split tyrosine kinase domain. D1 and D3 are separated by an acidic box. Ligand specificity of FGFR is regulated by alternative splicing within the C-terminal half of the third Ig loop (D3) in the ligand binding domain. Ligand binding and FGFR dimerization trigger the kinase domain phosphorylation, which leads to the docking of adapter residues and the activation of downstream pathways. Ligand-stimulated FGFRs phosphorylate the FGFR-associated cytosolic docking protein, FRS2. FRS2 activates SOS and GRB2, which in turn activate the Ras-Raf-MAPK pathway. A different complex involves GAB1, which activates the PI3K-Akt pathway. PLCγ hydrolyzes PIP2 to IP3 and DAG. PIP3 produces calcium. DAG also activates PKC, which results in the activation of the MAPK pathway by phosphorylating Raf. HSPG: Heparan sulfate proteoglycan; DAG: Diacylglycerol; FRS2α: FGFR substrate 2α; GRB2: Growth factor receptor-bound 2; IP3: Inositol triphosphate; PI3K: Phosphoinositide 3-kinase; PIP: 2-phosphatidylinositol-4,5-biphosphate; PKC: Protein kinase C; SOS: Son of sevenless; GAB1: GRB2-associated binding protein 1; PLCγ: Phospholipase Cγ.
